Events in order:
1. Molecular initiating event: Blockade, L-Type Calcium Channels [molecular level]
2. Key event: Altered, Action Potential [cellular level]
3. Key event: Prolongation of QT interval [organ level]
4. Key event: Torsades de Pointes [organ level]
5. Key event: Increased uncoordinated cardiac contraction [tissue level]
6. Adverse outcome: Heart failure [organ level]

Causal links:
- Blockade, L-Type Calcium Channels -> Altered, Action Potential (adjacent, evidence high, quantitative understanding high)
- Altered, Action Potential -> Prolongation of QT interval (adjacent, evidence high, quantitative understanding high)
- Prolongation of QT interval -> Torsades de Pointes (adjacent, evidence high, quantitative understanding high)
- Torsades de Pointes -> Increased uncoordinated cardiac contraction (adjacent, evidence high, quantitative understanding high)
- Increased uncoordinated cardiac contraction -> Heart failure (adjacent, evidence high, quantitative understanding high)

Prototypical stressors: Verapamil (CAS 52-53-9); Diltiazem (CAS 42399-41-7); Nifedipine (CAS 21829-25-4); Amlodipine (CAS 88150-42-9); Cadmium (CAS 7440-43-9); Lead (CAS 7439-92-1); Mercury (CAS 7439-97-6); Organophosphates (CAS 56-38-2, 96-64-0); Nimodipine (CAS 66085-59-4)

Taxa (evidence): Human, rat, mouse (high)
Life stages: Conception to < Fetal (moderate)
Sex: Mixed (high)

Name: Inhibiton of L-Type Calcium Channels leading to heart failure via QT interval prolongation and Torsades de Pointes (TdP)
Adverse outcome pathway 552, AOP-Wiki. Short name: L-Type Calcium Channels

Abstract:
The dysfunction of L-type calcium channels (LTCCs) is a critical molecular initiating event (MIE) in the progression to severe cardiac outcomes, including ventricular fibrillation and cardiomyopathy, mediated by QT interval prolongation and Torsades de Pointes (TdP). LTCCs regulate calcium influx during the plateau phase of the cardiac action potential, essential for excitation-contraction coupling. Dysfunctional LTCCs, caused by genetic mutations, pharmacological agents, or electrolyte imbalances, lead to reduced or altered calcium currents (ICa,L), disrupting cardiac electrophysiology. This dysfunction prolongs action potential duration (APD), resulting in QT interval prolongation, a critical marker of delayed ventricular repolarization. QT prolongation predisposes cardiomyocytes to early afterdepolarizations (EADs), which create a substrate for TdP, a life-threatening polymorphic ventricular arrhythmia. Sustained TdP episodes can progress to ventricular fibrillation, characterized by chaotic electrical activity and ineffective ventricular contraction, leading to hemodynamic collapse. Repeated or prolonged episodes of TdP and ventricular fibrillation impose chronic stress on the myocardium, culminating in cardiomyopathy through structural remodeling, fibrosis, and reduced cardiac function. This AOP framework provides insights into the dose-response relationships between LTCC dysfunction and cardiac outcomes, supporting its application in regulatory toxicology, drug development, and risk assessment. It underscores the importance of screening pharmacological agents and environmental chemicals for QT prolongation and TdP risks to cardiomyopathy.

Background:
The dysfunction of L-type calcium channels (LTCCs) plays a central role in the pathogenesis of severe cardiac arrhythmias and structural heart disease. LTCCs are pivotal in regulating calcium influx during the plateau phase of the cardiac action potential, maintaining normal cardiac excitation-contraction coupling. Dysfunctional LTCCs, whether due to genetic mutations (e.g., CACNA1C variants), pharmacological agents, or electrolyte imbalances, can disrupt the delicate balance of ionic currents necessary for proper cardiac function.
This AOP is particularly relevant in the context of QT interval prolongation, a widely recognized marker of delayed ventricular repolarization. QT prolongation, whether congenital or acquired, predisposes individuals to Torsades de Pointes (TdP), a potentially fatal ventricular arrhythmia. TdP is often episodic and can degenerate into ventricular fibrillation (VF), characterized by disorganized electrical activity and hemodynamic collapse. Furthermore, chronic or repeated arrhythmic episodes can impose sustained stress on the myocardium, leading to cardiomyopathy characterized by fibrosis, chamber dilation, and impaired contractility.
This AOP framework provides a mechanistic understanding of the progression from LTCC dysfunction to adverse cardiac outcomes, offering a valuable tool for multiple applications:
- Regulatory Toxicology: Screening chemicals for proarrhythmic risks, particularly QT prolongation and TdP potential.
- Risk Assessment: Assessing the cardiotoxic potential of pharmacological agents and environmental toxins.
Understanding this AOP is critical for advancing cardiovascular safety and guiding regulatory and clinical decision-making, especially in drug discovery and toxicology evaluations. It bridges the gap between molecular events and clinical outcomes, fostering better risk management strategies for heart failuare.

Development strategy:
1. Problem Formulation
Biological Context:
LTCCs are essential for cardiac action potential propagation and excitation-contraction coupling. Dysfunction in these channels is directly linked to cardiac arrhythmias and structural abnormalities.
The AOP focuses on the progression from LTCC dysfunction to ventricular fibrillation and cardiomyopathy, mediated by intermediate events such as QT interval prolongation and Torsades de Pointes (TdP).
Regulatory Relevance:
This AOP addresses cardiotoxicity risks in pharmacological agents, environmental chemicals, and genetic predispositions (e.g., congenital Long QT syndrome).
Applications include drug safety evaluation, regulatory toxicology, and therapeutic target discovery.
2. Key Components of the AOP
Molecular Initiating Event (MIE)
Dysfunction of L-Type Calcium Channels:
LTCC dysfunction can result from genetic mutations (e.g., CACNA1C), pharmacological blockade, or electrolyte imbalances (e.g., hypocalcemia).
Leads to impaired calcium influx (ICa,L), disrupting the cardiac action potential.
Key Events (KEs)
Altered Action Potential Duration (APD):
Reduced LTCC activity prolongs the repolarization phase, leading to increased action potential duration (APD90).
QT Interval Prolongation:
The prolongation of ventricular repolarization extends the QT interval on ECG, predisposing the heart to early afterdepolarizations (EADs).
Torsades de Pointes (TdP):
QT prolongation and EADs create conditions for reentrant circuits, leading to TdP, a polymorphic ventricular arrhythmia.
Ventricular Fibrillation (VF):
Sustained TdP progresses to VF, characterized by disorganized electrical activity and ineffective contraction.
Cardiomyopathy:
Repeated or chronic arrhythmias impose structural and functional stress on the myocardium, resulting in fibrosis, dilation, and reduced contractility.
Adverse Outcomes (AOs)
Cardiac Ventricular Fibrillation:
A life-threatening arrhythmia leading to sudden cardiac death if untreated.
Cardiomyopathy:
Structural and functional myocardial damage leading to heart failure.
3. Evidence Gathering and Integration
Identification of Evidence
Molecular-Level Data:
Studies on LTCC function and dysfunction due to pharmacological agents, mutations, or electrolyte imbalances.
Electrophysiological Data:
Evidence linking ICa,L reductions to prolonged APD and arrhythmogenesis.
Clinical and Preclinical Studies:
QT prolongation and TdP occurrences in response to drugs, toxins, or genetic conditions.
Screening and Prioritization
Use of high-throughput screening platforms (e.g., ToxCast, Tox21) to identify compounds affecting LTCCs.
Prioritize evidence demonstrating dose-response relationships and temporal concordance.
Weight of Evidence Assessment
Apply the OECD’s weight-of-evidence approach:
Biological plausibility of each KE.
Empirical support for KERs.
Reproducibility across species and models.

Overall assessment:
1. Molecular Initiating Event (MIE)
- Dysfunction of L-Type Calcium Channels (LTCCs):
- LTCCs play a crucial role in regulating calcium influx during the plateau phase (phase 2) of the cardiac action potential.
- Dysfunction (e.g., due to blockade, mutations, or altered regulation) reduces calcium currents (ICa,L) or disrupts their timing, impairing cardiac excitation-contraction coupling.
2. Key Events (KEs)
KE1: Altered Action Potential Duration (APD)
- Mechanism:
- Reduced LTCC activity prolongs the repolarization phase (phase 3) of the cardiac action potential by altering the balance between inward (ICa,L) and outward (potassium) currents.
- This leads to prolonged action potential duration, which predisposes myocytes to arrhythmogenic conditions.
- Measurement:
- Patch-clamp electrophysiology to measure action potential duration (e.g., APD90).
KE2: QT Interval Prolongation
- Mechanism:
- Prolonged action potential duration extends the QT interval on an electrocardiogram (ECG), reflecting delayed ventricular repolarization.
- QT interval prolongation increases susceptibility to early afterdepolarizations (EADs), which can trigger arrhythmias.
- Measurement:
- ECG assessment of the QT interval.
- Corrected QT interval (QTc) > 450 ms in men and > 460 ms in women indicates prolongation.
KE3: Torsades de Pointes (TdP)
- Mechanism:
- EADs and heterogeneity in repolarization create a substrate for reentrant circuits, resulting in TdP, a polymorphic ventricular tachyarrhythmia.
- TdP is episodic and may self-terminate or progress to ventricular fibrillation.
- Measurement:
- ECG showing characteristic twisting QRS complexes around the isoelectric line.
KE4: Ventricular Fibrillation
- Mechanism:
- Sustained TdP progresses to ventricular fibrillation (VF), a lethal arrhythmia characterized by chaotic electrical activity and ineffective ventricular contraction.
- Measurement:
- ECG showing rapid, irregular, and uncoordinated electrical activity.
KE5: Cardiomyopathy
- Mechanism:
- Repeated episodes of TdP and VF, or prolonged QT interval without effective correction, result in chronic myocardial stress, hypoxia, and structural remodeling, leading to cardiomyopathy.
- Measurement:
- Echocardiography or cardiac MRI showing reduced ejection fraction, chamber dilation, or fibrosis.
3. Adverse Outcomes (AOs)
- Cardiac Ventricular Fibrillation:
- A life-threatening arrhythmia leading to sudden cardiac arrest if not corrected.
- Cardiomyopathy:
- Chronic structural and functional impairment of the myocardium, leading to heart failure and reduced quality of life.
4. Key Event Relationships (KERs)
-
MIE → KE1 (LTCC Dysfunction → Altered APD):
- Dysfunctional LTCCs reduce inward calcium currents, prolonging repolarization and action potential duration.
- Supported by experimental studies using LTCC blockers like verapamil and diltiazem.
-
KE1 → KE2 (Altered APD → QT Interval Prolongation):
- Prolonged action potentials extend the QT interval on ECG, a well-documented marker of delayed ventricular repolarization.
-
KE2 → KE3 (QT Interval Prolongation → TdP):
- QT prolongation increases the likelihood of EADs, which trigger TdP under conditions of repolarization heterogeneity.
-
KE3 → KE4 (TdP → Ventricular Fibrillation):
- Sustained TdP degenerates into ventricular fibrillation, leading to hemodynamic collapse.
-
KE4 → AO (Ventricular Fibrillation → Cardiomyopathy):
- Recurrent or sustained VF episodes result in myocardial damage and structural remodeling, culminating in cardiomyopathy.

Domain of applicability:
Species:
Humans and mammalian models (e.g., guinea pigs, rabbits, and dogs) are highly relevant due to similarities in cardiac electrophysiology.
Life Stages:
Most applicable to adults but also relevant for congenital QT prolongation syndromes in neonates and children.
Sex:
Females are more prone to QT prolongation and TdP due to hormonal influences on cardiac repolarization.

Essentiality of the key events:
Key Event | Essentiality | Supporting Evidence
Dysfunction of LTCCs | High | LTCC dysfunction directly alters calcium dynamics, initiating downstream effects.
Altered APD | High | Prolonged APD is necessary for QT prolongation and EAD generation.
QT Interval Prolongation | High | QT prolongation is a prerequisite for TdP and a marker for arrhythmic risk.
Torsades de Pointes (TdP) | High | TdP creates the substrate for VF; its suppression prevents VF progression.
Ventricular Fibrillation | High | VF is directly linked to sudden cardiac death and structural cardiac damage.
Cardiomyopathy | High | Cardiomyopathy results from cumulative stress caused by arrhythmic events.
1. Molecular Initiating Event (MIE): Dysfunction of L-Type Calcium Channels
Essentiality:
LTCCs regulate calcium influx during the cardiac action potential. Dysfunction due to genetic mutations, pharmacological blockade, or electrolyte imbalances reduces calcium currents (ICa,L) and disrupts cardiac excitation-contraction coupling.
Experimental evidence demonstrates that LTCC blockers (e.g., verapamil, diltiazem) and mutations in LTCC genes (e.g., CACNA1C) prolong action potential duration (APD), leading to arrhythmias.
Supportive Evidence:
Knockout or mutation studies in animal models show that disrupting LTCC function significantly alters cardiac repolarization, leading to prolonged QT intervals and arrhythmic events.
2. KE1: Altered Action Potential Duration (APD)
Essentiality:
Prolonged APD, resulting from impaired calcium influx via LTCCs, directly increases the risk of early afterdepolarizations (EADs), which are a precursor to arrhythmias.
Shortening or restoring normal APD through pharmacological interventions (e.g., potassium channel activators) reduces the likelihood of arrhythmogenic conditions.
Supportive Evidence:
Patch-clamp studies demonstrate a strong relationship between LTCC dysfunction and prolonged APD in cardiomyocytes.
Animal models treated with drugs that restore APD show reduced susceptibility to QT prolongation and TdP.
3. KE2: QT Interval Prolongation
Essentiality:
QT interval prolongation is a clinical biomarker for delayed ventricular repolarization and is strongly associated with an increased risk of Torsades de Pointes (TdP).
Interventions that shorten QT intervals (e.g., drugs that enhance potassium currents) reduce the occurrence of TdP.
Supportive Evidence:
Clinical studies show that QTc prolongation >500 ms is associated with a significantly increased risk of TdP.
Genetic models of Long QT syndrome, involving LTCC mutations, consistently exhibit prolonged QT intervals and arrhythmias.
4. KE3: Torsades de Pointes (TdP)
Essentiality:
TdP is a critical intermediate event that bridges QT prolongation and ventricular fibrillation. The presence of TdP significantly increases the likelihood of degeneration into VF.
Suppression of TdP episodes (e.g., via magnesium sulfate or isoproterenol) prevents the progression to VF.
Supportive Evidence:
Pharmacological agents that trigger TdP in experimental settings often progress to VF unless terminated.
In patients with drug-induced TdP, rapid correction of QT prolongation reduces the risk of VF.
5. KE4: Ventricular Fibrillation (VF)
Essentiality:
VF is the final arrhythmic event before sudden cardiac death. Without effective intervention, VF results in hemodynamic collapse.
Prevention or termination of VF (e.g., defibrillation) restores cardiac function and prevents structural damage to the myocardium.
Supportive Evidence:
Studies in animal models and clinical cases demonstrate that interventions to prevent VF (e.g., antiarrhythmic drugs or defibrillation) stop the progression to cardiomyopathy.
6. AO: Cardiomyopathy
Essentiality:
Cardiomyopathy represents the chronic adverse outcome of recurrent or prolonged arrhythmic events. Reducing the frequency or severity of arrhythmias (e.g., through antiarrhythmic drugs or ICDs) mitigates structural myocardial damage.
Preventing earlier KEs, such as TdP or VF, halts the progression to cardiomyopathy.
Supportive Evidence:
Chronic animal models of recurrent VF or sustained QT prolongation show myocardial remodeling and functional impairment consistent with cardiomyopathy.
Clinical interventions that correct arrhythmias reduce the incidence and severity of cardiomyopathy.

Weight of evidence:
Key Event | Relationship | Evidence
KE1: LTCC Dysfunction | → KE2: Altered APD | Strong evidence from pharmacological and genetic studies.
KE2: Altered APD | → KE3: QT Interval Prolongation | Well-documented temporal and dose-response relationships.
KE3: QT Prolongation | → KE4: TdP | Clinical and preclinical evidence support QTc thresholds for TdP induction.
KE4: TdP | → KE5: Ventricular Fibrillation | High concordance across experimental and clinical models.
KE5: Ventricular Fibrillation | → AO: Cardiomyopathy | Strong evidence of structural remodeling and fibrosis from VF episodes.
1. Biological Plausibility
Mechanistic Understanding:
The role of L-type calcium channels (LTCCs) in regulating cardiac action potential dynamics and excitation-contraction coupling is well-established.
Dysfunction of LTCCs disrupts calcium currents (ICa,L) and prolongs the action potential duration (APD), leading to delayed ventricular repolarization (QT prolongation).
QT prolongation creates a substrate for early afterdepolarizations (EADs), increasing the likelihood of Torsades de Pointes (TdP) and ventricular fibrillation (VF).
Supportive Evidence:
Pharmacological agents that block LTCCs (e.g., verapamil, diltiazem) or genetic mutations in CACNA1C consistently result in arrhythmias and structural cardiac damage.
Established electrophysiological principles link prolonged APD to arrhythmogenic risks.
2. Empirical Evidence
MIE → KE1 (Dysfunction of LTCCs → Altered APD)
Strength of Evidence:
Experimental studies in animal models and isolated cardiomyocytes show that LTCC dysfunction directly prolongs APD by reducing ICa,L during the plateau phase.
Pharmacological studies using LTCC blockers demonstrate dose-dependent increases in APD.
Temporal Concordance:
APD prolongation occurs rapidly (seconds to minutes) after LTCC dysfunction.
Reproducibility:
Observed across multiple species (e.g., guinea pigs, rabbits, humans) and experimental models.
KE1 → KE2 (Altered APD → QT Interval Prolongation)
Strength of Evidence:
Prolonged APD in cardiomyocytes translates to QT prolongation on the surface ECG.
Genetic conditions (e.g., Long QT Syndrome 8, involving CACNA1C) consistently exhibit QT prolongation.
Temporal Concordance:
QT prolongation occurs immediately following APD prolongation and persists as long as APD is prolonged.
Reproducibility:
Consistently demonstrated in both in vivo models and clinical studies of drug-induced QT prolongation.
KE2 → KE3 (QT Interval Prolongation → Torsades de Pointes)
Strength of Evidence:
QTc prolongation (>500 ms) strongly predicts TdP occurrence.
Early afterdepolarizations (EADs) triggered by prolonged QT intervals act as a mechanistic precursor to TdP.
Temporal Concordance:
TdP occurs following significant QT prolongation, especially under conditions of repolarization heterogeneity.
Reproducibility:
Observed in patients with drug-induced QT prolongation (e.g., by sotalol or dofetilide) and in animal models.
KE3 → KE4 (Torsades de Pointes → Ventricular Fibrillation)
Strength of Evidence:
TdP frequently degenerates into VF under conditions of electrical instability.
Clinical and experimental studies demonstrate TdP progression to VF.
Temporal Concordance:
VF follows prolonged or sustained TdP episodes.
Reproducibility:
Demonstrated in animal models and clinical cases.
KE4 → AO (Ventricular Fibrillation → Cardiomyopathy)
Strength of Evidence:
Chronic or recurrent VF episodes lead to myocardial remodeling, fibrosis, and reduced contractility, consistent with cardiomyopathy.
Clinical studies show structural damage in patients with a history of VF or sustained arrhythmias.
Temporal Concordance:
Cardiomyopathy develops over weeks to months following recurrent VF.
Reproducibility:
Observed in both animal models and human studies of arrhythmic cardiomyopathy.

Known modulating factors:
Modulating Factor (MF) | Influence or Outcome | KER(s) involved
Biological Modulating Factors Genetic Variants: Mutations in CACNA1C (LTCC α1-subunit) associated with Timothy Syndrome, predispose individuals to QT prolongation and arrhythmias. Variations in potassium channels (e.g., KCNQ1, HERG) amplify the effects of LTCC dysfunction. Age: Neonates and elderly individuals are more susceptible to arrhythmias due to immature or aging cardiac conduction systems. Sex: Females have a higher risk of QT prolongation and TdP, influenced by hormonal modulation of repolarization currents. Pre-existing Conditions: Diseases like heart failure, hypertrophic cardiomyopathy, or ischemic heart disease increase the likelihood of arrhythmias. Chemical Modulating Factors Drugs: QT-prolonging drugs (e.g., sotalol, dofetilide, amiodarone) exacerbate LTCC dysfunction-induced arrhythmias. LTCC blockers (e.g., verapamil, diltiazem) can mitigate or exacerbate arrhythmogenic risk depending on dose. | Primary Adverse Outcomes Ventricular Fibrillation (VF): Sustained TdP degenerates into VF, characterized by chaotic electrical activity and ineffective cardiac contraction, leading to sudden cardiac death if untreated. Cardiomyopathy: Chronic structural damage caused by recurrent VF episodes or sustained electrical instability results in myocardial remodeling, fibrosis, and reduced cardiac output. | MIE: Dysfunction of L-Type Calcium Channels Impaired calcium influx (ICa,L) during the plateau phase of the action potential. Measurement: Patch-clamp electrophysiology to quantify ICa,L reduction. KE2: Altered Action Potential Duration (APD) Prolonged action potential repolarization (APD90) due to decreased inward calcium currents and unopposed potassium efflux. Measurement: Patch-clamp recordings in cardiomyocytes. KE3: QT Interval Prolongation Prolonged ventricular repolarization as reflected by an increased QT interval on ECG. Measurement: ECG-derived QT and QTc intervals. KE4: Torsades de Pointes (TdP) Polymorphic ventricular tachycardia resulting from early afterdepolarizations (EADs) and repolarization heterogeneity. Measurement: ECG with characteristic twisting QRS complexes around the isoelectric line. KE5: Ventricular Fibrillation (VF) Sustained, chaotic electrical activity in the ventricles, leading to loss of effective contraction. Measurement: ECG with rapid, irregular, and uncoordinated waveforms. AO: Cardiomyopathy Structural remodeling and functional impairment of the myocardium caused by repeated arrhythmic episodes. Measurement: Echocardiography, MRI, or histological analysis

Quantitative considerations:
Thresholds:
QTc > 500 ms significantly increases the risk of TdP.
Reductions in ICa,L > 20% are linked to APD prolongation and arrhythmogenesis.
Dose-Response Relationships:
QT prolongation, TdP frequency, and VF incidence increase with greater LTCC dysfunction or drug concentrations.
Quantitative relationships between APD prolongation and QT interval changes are well-defined in computational and experimental models.
Mathematical Models:
Computational models simulate the relationship between ICa,L reductions, APD prolongation, and arrhythmic risks, supporting predictive toxicology.
Susceptible Populations:
Need for more data on genetic predispositions (e.g., CACNA1C mutations) and age-/sex-related differences in susceptibility.

Potential applications:
The evidence assessment for this AOP demonstrates strong biological plausibility and empirical support for the progression from LTCC dysfunction to cardiomyopathy via QT prolongation and TdP. Quantitative understanding of the dose-response and temporal relationships supports its predictive value in regulatory toxicology and risk assessment. Addressing identified evidence gaps will further enhance the robustness and applicability of this AOP.

References:
Catterall WA (2011). Voltage-gated calcium channels. Cold Spring Harbor Perspectives in Biology, 3(8), a003947. DOI: 10.1101/cshperspect.a003947
Splawski I, et al. (2004). CaV1.2 calcium channel dysfunction causes a multisystem disorder including arrhythmia and autism. Cell, 119(1), 19–31. DOI: 10.1016/j.cell.2004.09.011
Zhou Q, et al. (2009). Mechanisms of cardiac arrhythmias associated with long QT syndrome. Journal of Clinical Investigation, 119(11), 2757–2772. DOI: 10.1172/JCI38082
Morad M, et al. (1988). Role of calcium channels in cardiac action potential plateau. Journal of Molecular and Cellular Cardiology, 20(10), 1081–1091. DOI: 10.1016/0022-2828(88)90531-5
De Ferrari GM, et al. (1995). Role of calcium channels in action potential prolongation: Effects of verapamil. Circulation Research, 76(5), 790–796. DOI: 10.1161/01.RES.76.5.790
Roden DM (2004). Drug-induced prolongation of the QT interval. New England Journal of Medicine, 350(10), 1013–1022. DOI: 10.1056/NEJMra032426
Antzelevitch C, et al. (2007). Early afterdepolarizations and the role of calcium channels in arrhythmogenesis. Heart Rhythm, 4(3), 299–301. DOI: 10.1016/j.hrthm.2006.11.012
Shah RR (2005). The significance of QT interval prolongation in drug development. British Journal of Clinical Pharmacology, 60(4), 377–392. DOI: 10.1111/j.1365-2125.2005.02362.x
Abi-Gerges N, et al. (2010). The role of QT interval prolongation in arrhythmogenicity. Journal of Pharmacological and Toxicological Methods, 61(1), 15–25. DOI: 10.1016/j.vascn.2009.12.004
Heist EK, et al. (2005). Torsades de Pointes and its progression to ventricular fibrillation. Journal of the American College of Cardiology, 45(1), 115–118. DOI: 10.1016/j.jacc.2004.08.048
Volders PG, et al. (2000). Repolarization heterogeneity as a substrate for TdP and VF. Circulation, 102(6), 672–678. DOI: 10.1161/01.CIR.102.6.672
Nerbonne JM, Kass RS. (2005). Molecular physiology of cardiac repolarization: Insights into arrhythmogenesis. Nature Reviews Cardiology, 6(12), 975–985. DOI: 10.1038/ncpcardio1022
Tse G, et al. (2016). Mechanisms of electrical remodeling and arrhythmogenesis in cardiomyopathy. Frontiers in Physiology, 7, 105. DOI: 10.3389/fphys.2016.00105
Viskin S, et al. (2000). Gender differences in the risk of drug-induced long QT syndrome. Circulation, 102(20), 2449–2453. DOI: 10.1161/01.CIR.102.20.2449
Surawicz B. (1989). Role of electrolyte imbalances in QT prolongation. American Heart Journal, 118(3), 687–692. DOI: 10.1016/0002-8703(89)90617-8
Abi-Gerges N, et al. (2004). Stress and adrenergic modulation in arrhythmogenesis. European Journal of Pharmacology, 486(1–2), 63–74. DOI: 10.1016/j.ejphar.2004.01.030